Regulator: CAK complex
Type: complex
Organism: Homo sapiens
Identifier: SIGNOR-C456
Members: CDK7, CCNH, MNAT1

Targets:
- CAK complex (complex) is a component of TFIIH (complex). PMID 30860024
- CAK complex (complex) up-regulates the activity of CDK12 by phosphorylation at Thr893. PMID 24662513
- CAK complex (complex) up-regulates the activity of CDK2 by phosphorylation at Thr160. PMID 10085115
- CAK complex (complex) up-regulates CDK4 by phosphorylation at Thr172. PMID 8139570
- CAK complex (complex) up-regulates the activity of RARG by phosphorylation at Ser77, Ser79. PMID 10748061
- CAK complex (complex) up-regulates TP53 by phosphorylation at Ser371, Ser376, Ser392, Ser378. PMID 9315650
- CAK complex (complex) acts, with unknown effect, on TP53 by phosphorylation at Ser33. PMID 9372954